Type: protein
Organism: Homo sapiens

Curated causal relations that act on it:
- HNF4A (Hepatocyte nuclear factor 4-alpha) increases the expression of [this protein] by transcriptional regulation (indirect).
  Evidence (PMID 21123766; Homo sapiens): Our results showed a positive correlation between changes in [this protein] and changes in both SREBP-2 and HNF-4α mRNA expression, a finding that supports the notion that these transcription factors stimulate intestinal [this protein] expression.
- SREBF2 (Sterol regulatory element-binding protein 2) increases the expression of [this protein] by transcriptional regulation (indirect).
  Evidence (PMID 21123766; Homo sapiens): Our results showed a positive correlation between changes in [this protein] and changes in both SREBP-2 and HNF-4α mRNA expression, a finding that supports the notion that these transcription factors stimulate intestinal [this protein] expression.

Regulated entity: NPC1L1
Identifier: Q9UHC9
Protein name: NPC1-like intracellular cholesterol transporter 1